INO80E (INO80 complex subunit E)
Signalling relations curated in SPIKE. Organism: Homo sapiens.

- Member of: INO80 (complex)
- Interacts with: MCRS1 (Y2H) [PMID 17145710]; RUVBL2 (Y2H) [PMID 17145710]; INO80 (Y2H) [PMID 17145710]; RUVBL1 (Y2H) [PMID 17145710]; ACTL6A (Y2H) [PMID 17145710]; INO80B (Y2H) [PMID 17145710]; ACTR8 (Y2H) [PMID 17145710]